EC 1.1.1.92: oxaloglycolate reductase (decarboxylating) (BRENDA)
Reaction: D-glycerate + NAD(P)+ + CO2 = 2-Hydroxy-3-oxosuccinate + NAD(P)H + 2 H+
Class: Oxidoreductases > Acting on the CH-OH group of donors > With NAD+ or NADP+ as acceptor
BRENDA pathways: glycolate and glyoxylate degradation; serine metabolism
KEGG pathways: Biosynthesis of secondary metabolites; Glycine, serine and threonine metabolism; Glyoxylate and dicarboxylate metabolism; Methane metabolism; Microbial metabolism in diverse environments
MetaCyc pathways: D-xylose degradation IV; L-arabinose degradation IV; L-serine biosynthesis II; formaldehyde assimilation I (serine pathway); photorespiration I; photorespiration II; photorespiration III

Protein in Pseudomonas putida: studied in [Do Nascimento 1975, Kohn 1968]
Reaction and mechanism in Pseudomonas putida: D-glycerate + NAD(P)+ + CO2 = 2-hydroxy-3-oxosuccinate + NAD(P)H + H+ (A-specific enzyme) [Do Nascimento 1975]
Natural substrates and products in Pseudomonas putida: 2-hydroxy-3-oxosuccinate + NAD(P)H -> D-glycerate + NAD(P)+ + CO2 [Do Nascimento 1975]; 2-hydroxy-3-oxosuccinate + NAD(P)H <=> D-glycerate + NAD(P)+ + CO2 [Kohn 1968]
Substrates and products in Pseudomonas putida: 2,3-dihydroxysuccinate + NAD(P)H => D-glycerate + NAD(P)+ + CO2 [Kohn 1968]; 2-hydroxy-3-oxosuccinate + NAD(P)H <=> D-glycerate + NAD(P)+ + CO2 (enzyme is inhibited at higher levels of ionic strength) [Kohn 1968]; 2-hydroxy-3-oxosuccinate + NADH + H+ <=> D-glycerate + NAD+ + CO2 [Kohn 1968]; glyoxylate + NAD(P)H => glycolic acid + NAD(P)+ [Kohn 1968]; hydroxypyruvate + NAD(P)H => D-glycerate + NAD(P)+ + H+ [Kohn 1968]
Cofactors in Pseudomonas putida: NAD(P)H [Do Nascimento 1975, Kohn 1968]
KM in Pseudomonas putida: 0.015 mM for NADPH (2 mM 2,3-dihydroxysuccinate as substrate) [Kohn 1968]; 0.024 mM for NADPH (2 mM hydroxypyruvate as substrate) [Kohn 1968]; 0.14 mM for NADH (2 mM 2,3-dihydroxysuccinate as substrate) [Kohn 1968]; 0.17 mM for NADH (2 mM hydroxypyruvate as substrate) [Kohn 1968]; 1 mM for Hydroxypyruvate (cofactor NADH) [Kohn 1968]; 1.2 mM for 2,3-dihydroxysuccinate (cofactor NADH) [Kohn 1968]; 2.5 mM for Hydroxypyruvate (cofactor NADPH) [Kohn 1968]; 2.5 mM for 2,3-dihydroxysuccinate (cofactor NADPH) [Kohn 1968]; 3.3 mM for glyoxylate (cofactor NADH) [Kohn 1968]; 8 mM for glyoxylate (cofactor NADPH) [Kohn 1968]
Specific activity in Pseudomonas putida: 2.6 µmol/min/mg (substrate 2,3-dihydroxy-succinate) [Kohn 1968]; 7.7 µmol/min/mg (substrate hydroxypyruvate) [Kohn 1968]
Molecular weight in Pseudomonas putida: 63000 Da (sedimentation equilibrium) [Kohn 1968]
pH optimum in Pseudomonas putida: 6 [Kohn 1968]
Storage in Pseudomonas putida: -15°C, 40 mM Tris-HCl, 30% glycerol, 5 mM mercaptoethanol, 6 months, 10% loss of activity [Kohn 1968]
Purification in Pseudomonas putida: protamine sulfate, ammonium sulfate, DEAE-cellulose, Sephadex G-100, disc electrophoresis, Sephadex G-100, crystallization [Kohn 1968]

Natural substrates and products in Pseudomonas putida ATCC 17642: 2-hydroxy-3-oxosuccinate + NAD(P)H -> D-glycerate + NAD(P)+ + CO2 [Do Nascimento 1975]

References:
[Do Nascimento 1975] Do Nascimento, K.H.; Davies, D.D. The stereospecificity of sequential nicotinamide-adenine dinucleotide-dependent oxidoreductases in relation to the evolution of metabolic sequences (1975), Biochem. J., 149, 553-557.
[Kohn 1968] Kohn, L.D.; Jakoby W., B. Tartaric acid metabolism. VI. Crystalline oxaloglcolate reductive decarboxylase (1968), J. Biol. Chem., 243, 2486-2493.